(E)-4-hydroxynon-2-en-1-ol (cpd38239) in ModelSEED biochemistry

formula C9H18O2, charge 0; SMILES CCCCCC(O)/C=C/CO; InChIKey ZDHRSPRSUBAAIO-FNORWQNLSA-N

Synonyms: (2E)-non-2-ene-1,4-diol; (E)-2-nonene-1,4-diol; (E)-4-hydroxynon-2-enol

ChEBI 142617

Consumed in:
- NADP + (E)-4-hydroxynon-2-en-1-ol <=> NADPH + H+ + 4-hydroxy-2-nonenal (rxn54463)
- NAD + (E)-4-hydroxynon-2-en-1-ol <=> NADH + H+ + 4-hydroxy-2-nonenal (rxn54969)